Reaction: acetyl-CoA (MNXM1104266) + heptadecanoyl-CoA (MNXM1104779) + 4 H(+) (MNXM1) = CoA (MNXM727276) + 3-Oxononadecanoyl Coenzyme A (MNXM744552)
Mass and charge balanced.
Compounds:
- acetyl-CoA (MNXM1104266; chebi:57288), C23H34N7O17P3S, charge -4, SMILES CC(=O)SCCNC(=O)CCNC(=O)[C@H](O)C(C)(C)COP(=O)([O-])OP(=O)([O-])OC[C@H]1O[C@@H](N2C=NC3=C2N=CN=C3N)[C@H](O)[C@@H]1OP(=O)([O-])[O-]
- heptadecanoyl-CoA (MNXM1104779; chebi:74307), C38H64N7O17P3S, charge -4, SMILES CCCCCCCCCCCCCCCCC(=O)SCCNC(=O)CCNC(=O)[C@H](O)C(C)(C)COP(=O)([O-])OP(=O)([O-])OC[C@H]1O[C@@H](N2C=NC3=C2N=CN=C3N)[C@H](O)[C@@H]1OP(=O)([O-])[O-]
- H(+) (MNXM1; mnx:PROTON), H, charge 1, SMILES [H+]
- CoA (MNXM727276; chebi:57287), C21H32N7O16P3S, charge -4, SMILES CC(C)(COP(=O)([O-])OP(=O)([O-])OC[C@H]1O[C@@H](N2C=NC3=C2N=CN=C3N)[C@H](O)[C@@H]1OP(=O)([O-])[O-])[C@@H](O)C(=O)NCCC(=O)NCCS
- 3-Oxononadecanoyl Coenzyme A (MNXM744552; biggM:M00887), C40H70N7O18P3S, charge 0, SMILES CCCCCCCCCCCCCCCCC(=O)CC(=O)SCCNC(=O)CCNC(=O)[C@H](O)C(C)(C)COP(=O)(O)OP(=O)(O)OC[C@H]1O[C@@H](N2C=NC3=C2N=CN=C3N)[C@H](O)[C@@H]1OP(=O)(O)O

The same reaction in each source database:
- BiGG: Acetyl-CoA + Heptadecanoyl coa = Coenzyme A + 3-Oxononadecanoyl Coenzyme A
- VMH: Coenzyme A + 3-Oxononadecanoyl Coenzyme A => Acetyl-CoA + heptadecanoyl coa

Names: Acetyl Coenzyme A C-Acyltransferase

Source identifiers: BiGG HMR_3177, VMH HMR_3177
MetaNetX MNXR158627
